Pathway figure: Trimming the fat: is there a health economic case for the use of new lipid-lowering drugs in chronic kidney disease? A scoping review
Paper: Trimming the fat: is there a health economic case for the use of new lipid-lowering drugs in chronic kidney disease? A scoping review. Alexandra Gallagher, et al. Clin Kidney J. 2022 Jun;15(6):1049-1059. PMC9155226, F1
Automatic matches of the figure's words to Homo sapiens gene names (unchecked): LPA, LDLR, LCAT, ABCG1, LPL

Caption: Derangements in lipoprotein metabolism in CKD. Reproduced with permission from Ferro et al. []. Endogenous pathway: very low-density lipoproteins (VLDL) move triglycerides from the liver into the peripheral circulation. Lipoprotein lipase (LPL) hydrolyses these from intermediate-density lipoproteins (IDL) to LDLs, which are cholesterol-rich dense particles that transport cholesterol peripherally and to the liver. LDL is cleared hepatically by the LDL receptor (LDLR) and by scavenger receptors such as scavenger receptor B1 (SR-B1). Exogenous pathway: chylomicrons transport dietary fats from the gut, which are then metabolized by LDL to free fatty acids for cellular uptake and storage. HDLs transport cholesterol from the periphery to the liver. Renal impairment shifts this balance towards high triglycerides, low HDL and increased oxidized and carbamylated LDL (ox-LDL, c-LDL). There is also increased oxidation of lipoprotein particles in renal disease, making them more atherogenic. ABCA1: ATP-binding cassette transporter A1; ABCG1: ATP-binding cassette transporter G1; CETP: cholesteryl ester transfer protein; LCAT: lecithin–cholesterol acyltransferase.
